Metabolic pathways of E
The sub-optimal phenotypes of double-knockout mutants of Escherichia coli depend on the order of gene deletions. Pratish Gawand, et al. Integr Biol (Camb). ;7(8):930-939. PMC4789104, F1

Metabolic pathways of E. coli a) under normal growth conditions and b) after deletion of the gene pgi. The major flux during normal growth is through the glycolysis pathway, with no flux through either the Entner-Doudoroff pathway or the glyoxylate shunt. Both of these pathways get activated immediately after the deletion of pgi, and major flux diversion from glycolysis to the PPP takes place. The thickness of the arrows indicating fluxes is for illustrative purpose only, and not to scale.
